Pathway figure: Insulin receptor substance-1 modulating PI3K/Akt insulin signaling pathway in Alzheimer’s disease
Paper: Role of insulin receptor substance-1 modulating PI3K/Akt insulin signaling pathway in Alzheimer’s disease. Mingcui Zheng, et al. 3 Biotech. 2021 Apr;11(4):179. PMC7981362, F2
Candidate Homo sapiens genes, from OCR of the figure and alias matching: IRS1, MTOR, TSC2, TSC1

Caption: The feedback regulation between IRS-1 phosphorylation and IRS-1/PI3K/Akt insulin signaling pathway in AD. Insulin binds to insulin receptor which stimulates autophosphorylation of itself and subsequently activates tyrosine residues of IRS-1 triggering cascade events. IRS-1 recruits and activates PI3K complex, which then phosphorylates and activates Akt. Activated Akt ultimately leads to the translocation of GLUT4 to the cell membrane for uptake of glucose into neurons. Akt-mediated activation of mTOR and the downstream targets of mTOR, like S6K and 4EBP1, serve to regulate protein synthesis, lipid synthesis and autophagy, among other processes. Phosphorylation of GSK3 by Akt inhibits the constitutive activity of this kinase. Activated Akt also can directly phosphorylate JNK/IKK. IR results in increased pSer-IRS-1 phosphorylation which further enhance PI3K/Akt signaling pathway and its downstream molecules dysfunction, leading to pathological process of AD involving hyperphosphorylated tau protein, Aβ plaques, autophagy dysfunction, glucose metabolism dysfunction, neuroinflammation, and oxidative stress. Dark green solid arrows represent activation upon insulin stimulation and blocked arrow shows inhibition. Red dotted arrows represent downstream molecules that can phosphorylate Ser residues in IRS-1 leading to inactivation of IRS-1/PI3K/Akt signaling pathway by feedback inhibition loop (Arnold et al. ; Stanley et al. ). PI3K phosphoinositide 3 kinase, GLUT4 Glucose transporter 4, mTOR mammalian target of rapamycin, TSC1/2 tuberous sclerosis ½, S6K ribosomal protein S6 kinase, 4EBP1 4E-binding protein 1, GSK3 glycogen synthase kinase 3, FOXO fork-head family box O, IKK inhibitor of nuclear factor-κB kinase, JNK c-Jun-N-terminal kinase, IR insulin resistance, AD Alzheimer’s disease, Aβ amyloid-β peptide
